Organism: Homo sapiens

Receptors in cell-cell communication lists:
- CD93 (Complement component C1q receptor): listed by CellTalkDB, Cellinker (via LIANA), LIANA consensus, LRdb, NicheNet v2, OmniPath ligrecextra, Ramilowski 2015, connectomeDB2020, iTALK; secreted ligand; literature supported; PMID 9476117
- TLR2 (Toll-like receptor 2): listed by ConnectomeDB2025, ICELLNET v2; Innate immune: TLR; PMID 11724772

Ligand: SFTPA2
Protein name: Pulmonary surfactant-associated protein A2